Pathway figure: NLRP3 Inflammasome Activation and Pyroptosis in Lactate‐stimulated Human NP Cells
Paper: Acid‐sensing ion channels regulate nucleus pulposus cell inflammation and pyroptosis via the NLRP3 inflammasome in intervertebral disc degeneration. Kangcheng Zhao, et al. Cell Prolif. 2021 Jan;54(1):e12941. PMC7791185, F9
Text mining of the figure suggests these Homo sapiens genes: ASIC3, NLRP3, GSDMD
Text mining of the figure suggests these Mus musculus genes: Asic3, Nlrp3, Gsdmd

Caption: Schematic Illustration of NLRP3 Inflammasome Activation and Pyroptosis in Lactate‐stimulated Human NP Cells. Extracellular lactate induces Ca2+ influx by stimulating ASIC1a and ASIC3 on the cell membrane. As a second messenger, Ca2+ promotes an increase in intracellular ROS. ROS increases NLRP3 inflammasome component expression through the NF‐κB signalling pathway. NLRP3 components assemble and activate in the cells, leading to IL‐1β release and pyroptosis
